Protein: POU2F1 (POU class 2 homeobox 1)
Species: Homo sapiens
Database: PhosphoSitePlus regulatory sites
Protein type: DNA-binding; Transcription factor
UniProt: P14859

Modified sites with a known effect (2):
- S335 phosphorylation: RFEALNLsFKNMCKL | domain Pou | process: transcription, inhibited | note: transcription of miR-451 in response to glucose availability | PMID 25937278
- S385 phosphorylation: RRRKKRTsIETNIRV | domain Homeodomain | function: molecular association, regulation; activity, inhibited | other binding: DNA (disrupted) | PMID 1684878
